YjiR - Oceanospirillales/Alteromonadales
Oceanospirillales/Alteromonadales, RegPrecise 3

Biological process: Metabolite transport
Regulator family: GntR/MocR
Regulator type: Transcription factor
Genomes: Oceanospirillum sp. MED92 (1 genes); Reinekea sp. MED297 (2 genes); Hahella chejuensis KCTC 2396 (2 genes); Marinomonas sp. MWYL1 (1 genes)
Most common sites: AACAGTA-(22)-CACAGTC-(13)-ATCTGTA-(24)-ATCTGTA, TACAGAT-(17)-CACAGTC-(13)-ATCTGTA-(24)-ATCTGTA, TACAGTT-(28)-TACAGAT-(2)-ATCTGTA-(24)-ATCTGTA, TACAGAT-(18)-AACAGAA-(13)-ATCTGTT-(24)-ATCTGTA, TACAGAT-(17)-TACAGTG-(13)-CACTGTA-(23)-ATCTGTA

Regulated gene orthologs, most conserved first:
- PF01810 (Transporter, LysE family): 3 of 4 genomes (MED297_00525, HCH_00192, Mmwyl1_1451)
- yjiS (hypothetical protein): 1 of 4 genomes (HCH_00191)
